1,2-Dihydroxybenzene-3,5-Disulfonic Acid Disodium Salt
Mus musculus, Comparative Toxicogenomics Database, MeSH D014013

1,2-Dihydroxybenzene-3,5-Disulfonic Acid Disodium Salt results in decreased phosphorylation of protein:
- Eif2a (PMID 23892647)
- Rela (PMID 22488045)

1,2-Dihydroxybenzene-3,5-Disulfonic Acid Disodium Salt results in decreased expression of mRNA:
- Tgfb1 (PMID 11163763)

Interactions in context:
- 1,2-Dihydroxybenzene-3,5-Disulfonic Acid Disodium Salt inhibits the reaction [Oxygen results in increased expression of ACTA2 protein] (PMID 23517783)
- 1,2-Dihydroxybenzene-3,5-Disulfonic Acid Disodium Salt inhibits the reaction [AGT protein results in increased expression of EDN1 mRNA] (PMID 17391658)
- 1,2-Dihydroxybenzene-3,5-Disulfonic Acid Disodium Salt inhibits the reaction [Arsenic Trioxide results in increased expression of ATF4 protein] (PMID 23892647)
- 1,2-Dihydroxybenzene-3,5-Disulfonic Acid Disodium Salt inhibits the reaction [Bortezomib results in increased expression of ATF4 protein] (PMID 15509775)
- 1,2-Dihydroxybenzene-3,5-Disulfonic Acid Disodium Salt inhibits the reaction [perfluorooctanoic acid results in increased expression of ATF4 mRNA] (PMID 32578922)
- 1,2-Dihydroxybenzene-3,5-Disulfonic Acid Disodium Salt promotes the reaction [Hydrogen Peroxide results in increased expression of ATF4 mRNA] (PMID 32578922)
- 1,2-Dihydroxybenzene-3,5-Disulfonic Acid Disodium Salt inhibits the reaction [Arsenic Trioxide results in increased expression of and results in increased cleavage of ATF6 protein] (PMID 23892647)
- 1,2-Dihydroxybenzene-3,5-Disulfonic Acid Disodium Salt inhibits the reaction [Arsenic Trioxide results in increased expression of BBC3 mRNA] (PMID 23892647)
- 1,2-Dihydroxybenzene-3,5-Disulfonic Acid Disodium Salt inhibits the reaction [Arsenic Trioxide results in increased activity of CASP3 protein] (PMID 23892647)
- 1,2-Dihydroxybenzene-3,5-Disulfonic Acid Disodium Salt results in increased cleavage of and results in increased activity of CASP3 protein (PMID 23892647)
- 1,2-Dihydroxybenzene-3,5-Disulfonic Acid Disodium Salt inhibits the reaction [1-Methyl-4-phenyl-1,2,3,6-tetrahydropyridine results in decreased expression of CAT protein] (PMID 33368846)
- 1,2-Dihydroxybenzene-3,5-Disulfonic Acid Disodium Salt inhibits the reaction [Paraquat results in increased expression of CXCL2 protein] (PMID 16919916)
- 1,2-Dihydroxybenzene-3,5-Disulfonic Acid Disodium Salt inhibits the reaction [Arsenic Trioxide results in increased expression of DDIT3 protein] (PMID 23892647)
- 1,2-Dihydroxybenzene-3,5-Disulfonic Acid Disodium Salt inhibits the reaction [Bortezomib results in increased expression of DDIT3 protein] (PMID 15509775)
- 1,2-Dihydroxybenzene-3,5-Disulfonic Acid Disodium Salt inhibits the reaction [Hydrogen Peroxide results in increased expression of DDIT3 mRNA] (PMID 32578922)
- 1,2-Dihydroxybenzene-3,5-Disulfonic Acid Disodium Salt inhibits the reaction [Arsenic Trioxide results in increased phosphorylation of EIF2A protein] (PMID 23892647)
- 1,2-Dihydroxybenzene-3,5-Disulfonic Acid Disodium Salt inhibits the reaction [1-Methyl-4-phenyl-1,2,3,6-tetrahydropyridine results in increased expression of HMOX1 protein] (PMID 33368846)
- 1,2-Dihydroxybenzene-3,5-Disulfonic Acid Disodium Salt inhibits the reaction [Arsenic Trioxide results in increased expression of HSPA5 protein] (PMID 23892647)
- HSPB1 protein inhibits the reaction [1,2-Dihydroxybenzene-3,5-Disulfonic Acid Disodium Salt inhibits the reaction [Hydrogen Peroxide results in increased activity of MAPK1 protein]] (PMID 14975446)
- HSPB1 protein inhibits the reaction [1,2-Dihydroxybenzene-3,5-Disulfonic Acid Disodium Salt inhibits the reaction [Hydrogen Peroxide results in increased activity of MAPK3 protein]] (PMID 14975446)
- HSPB1 protein inhibits the reaction [1,2-Dihydroxybenzene-3,5-Disulfonic Acid Disodium Salt results in decreased susceptibility to Hydrogen Peroxide] (PMID 14975446)
- 1,2-Dihydroxybenzene-3,5-Disulfonic Acid Disodium Salt inhibits the reaction [1-Methyl-4-phenyl-1,2,3,6-tetrahydropyridine results in decreased expression of KEAP1 protein] (PMID 33368846)
- 1,2-Dihydroxybenzene-3,5-Disulfonic Acid Disodium Salt inhibits the reaction [Hydrogen Peroxide results in increased activity of MAPK1 protein] (PMID 14975446)
- 1,2-Dihydroxybenzene-3,5-Disulfonic Acid Disodium Salt inhibits the reaction [Hydrogen Peroxide results in increased activity of MAPK3 protein] (PMID 14975446)
- 1,2-Dihydroxybenzene-3,5-Disulfonic Acid Disodium Salt inhibits the reaction [1-Methyl-4-phenyl-1,2,3,6-tetrahydropyridine results in decreased expression of NFE2L2 protein] (PMID 33368846)
- 1,2-Dihydroxybenzene-3,5-Disulfonic Acid Disodium Salt inhibits the reaction [Arsenic Trioxide results in increased expression of NFE2L2 mRNA] (PMID 22488045)
- 1,2-Dihydroxybenzene-3,5-Disulfonic Acid Disodium Salt inhibits the reaction [Arsenic Trioxide results in increased expression of NFE2L2 protein] (PMID 22488045)
- 1,2-Dihydroxybenzene-3,5-Disulfonic Acid Disodium Salt inhibits the reaction [Carbonyl Cyanide m-Chlorophenyl Hydrazone affects the localization of PRKN protein] (PMID 22872702)
- 1,2-Dihydroxybenzene-3,5-Disulfonic Acid Disodium Salt inhibits the reaction [Arsenic Trioxide results in increased phosphorylation of RELA protein] (PMID 22488045)
- 1,2-Dihydroxybenzene-3,5-Disulfonic Acid Disodium Salt inhibits the reaction [Oxygen results in increased activity of RHOA protein] (PMID 21439370)
- [1,2-Dihydroxybenzene-3,5-Disulfonic Acid Disodium Salt co-treated with Thapsigargin] results in decreased expression of SOD1 mRNA (PMID 32578922)
- 1,2-Dihydroxybenzene-3,5-Disulfonic Acid Disodium Salt inhibits the reaction [perfluorooctanoic acid results in increased expression of SOD1 mRNA] (PMID 32578922)
- SP1 protein affects the reaction [1,2-Dihydroxybenzene-3,5-Disulfonic Acid Disodium Salt results in decreased expression of TGFB1 mRNA] (PMID 11163763)

Effects on cell and tissue processes:
- 1,2-Dihydroxybenzene-3,5-Disulfonic Acid Disodium Salt inhibits the reaction [Oxygen results in increased collagen biosynthetic process], in Lung (PMID 23517783)
- 1,2-Dihydroxybenzene-3,5-Disulfonic Acid Disodium Salt inhibits the reaction [[1-Methyl-4-phenyl-1,2,3,6-tetrahydropyridine affects dopamine metabolic process] which results in decreased abundance of Dopamine], in Hippocampus (PMID 33368846)
- 1,2-Dihydroxybenzene-3,5-Disulfonic Acid Disodium Salt inhibits the reaction [[1-Methyl-4-phenyl-1,2,3,6-tetrahydropyridine affects gamma-aminobutyric acid metabolic process] which results in decreased abundance of gamma-Aminobutyric Acid], in Hippocampus (PMID 33368846)
- 1,2-Dihydroxybenzene-3,5-Disulfonic Acid Disodium Salt inhibits the reaction [[1-Methyl-4-phenyl-1,2,3,6-tetrahydropyridine affects lipid catabolic process] which results in increased abundance of Malondialdehyde], in Hippocampus (PMID 33368846)
- 1,2-Dihydroxybenzene-3,5-Disulfonic Acid Disodium Salt inhibits the reaction [1-Methyl-4-phenyl-1,2,3,6-tetrahydropyridine results in decreased locomotion involved in locomotory behavior] (PMID 33368846)
- 1,2-Dihydroxybenzene-3,5-Disulfonic Acid Disodium Salt inhibits the reaction [1-Methyl-4-phenyl-1,2,3,6-tetrahydropyridine results in increased necrotic cell death], in CA3 Region, Hippocampal, Pyramidal Cells (PMID 33368846)
- 1,2-Dihydroxybenzene-3,5-Disulfonic Acid Disodium Salt inhibits the reaction [Silicon Dioxide results in increased necrotic cell death], in Pulmonary Alveoli, Macrophages, Cells, Cultured (PMID 34170461)
- 1,2-Dihydroxybenzene-3,5-Disulfonic Acid Disodium Salt inhibits the reaction [Silicon Dioxide results in decreased P-type sodium:potassium-exchanging transporter activity], in Pulmonary Alveoli, Macrophages, Cells, Cultured (PMID 34170461)
- 1,2-Dihydroxybenzene-3,5-Disulfonic Acid Disodium Salt inhibits the reaction [[Silicon Dioxide affects reactive oxygen species metabolic process] which results in increased abundance of Reactive Oxygen Species], in Pulmonary Alveoli, Macrophages, Cells, Cultured (PMID 34170461)
- 1,2-Dihydroxybenzene-3,5-Disulfonic Acid Disodium Salt inhibits the reaction [1-Methyl-4-phenyl-1,2,3,6-tetrahydropyridine affects swimming behavior] (PMID 33368846)
